LINC01460 (Homo sapiens): relations recorded in Comparative Toxicogenomics Database

LINC01460 is affected by aristolochic acid A [PMID 33212167].